Category: NPY
Organism: Homo sapiens
Source: CellChatDB, pathway

Members (9):
- GPR83, NPY, NPY1R, NPY2R, NPY4R, NPY5R, NPY6R, PPY, PYY